Type: synthetic organic

Targets:
CFTR [CFTR] (activator, potentiation, non-selective; human)
KCa1.1 [KCNMA1] (activator, non-selective; pEC50 4.5-5.0; human)
KCa5.1 [KCNU1] (activator, non-selective; human)

Ligand: NS004